Organism: Aspergillus cristatus GZAAS20.1005
Core enzymes: NRPS, PT (DMATS), PT (DMATS)

Genes, in cluster order
- criG (SI65_10008; ODM14522.1; 421 aa, -): dehydrogenase CriG
- SI65_10009 (ODM14523.1; 767 aa, +): glycosyl hydrolase SI65_10009
- criF (SI65_10010; ODM14524.1; 408 aa, +): DMATS-type prenyltransferase CriF
- criE (SI65_10011; ODM14525.1; 532 aa, -): cytochrome P450 monooxygenase CriE
- criD (SI65_10012; ODM14526.1; 787 aa, +): hypothetical protein CriD
- criC (SI65_10013; ODM14527.1; 2131 aa, +): nonribosomal peptide synthetase CriC
- criB (SI65_10014; ODM14528.1; 480 aa, +): major facilitator superfamily transporter CriB
- criA (SI65_10015; ODM14529.1; 431 aa, +): DMATS-type prenyltransferase CriA

References: PMID 35843946, doi:10.1186/s12934-022-01872-8

The cluster makes echinulin (FunBGCs FBGC00401).